MNXR196492: 3SC23OALCAL-RXN.c

Reaction: Sulfo-Aldehydes (MNXM1368209) + H(+) (MNXM1) = 2,3-dihydroxybenzenesulfonate (MNXM2772) + O2 (MNXM735438)
Mass and charge balanced.
Compounds:
- Sulfo-Aldehydes (MNXM1368209; seedM:cpd28203), C6H4O7S, charge -2, SMILES O=C([O-])C(=O)C=CCC(=O)S(=O)(=O)[O-]
- H(+) (MNXM1; mnx:PROTON), H, charge 1, SMILES [H+]
- 2,3-dihydroxybenzenesulfonate (MNXM2772; chebi:33565), C6H5O5S, charge -1, SMILES O=S(=O)([O-])C1=C(O)C(O)=CC=C1
- O2 (MNXM735438; chebi:15379), O2, charge 0, SMILES O=O
EC numbers: 1.13.11.-

The same reaction in each source database:
- ModelSEED rxn18918 (3SC23OALCAL-RXN.c): O2 + 3-Sulfocatechol = H+ + Sulfo-Aldehydes
